Complement receptor 3 mediates both sinking phagocytosis and phagocytic cup formation via distinct mechanisms
Complement receptor 3 mediates both sinking phagocytosis and phagocytic cup formation via distinct mechanisms. Stefan Walbaum, et al. J Biol Chem. 2021 Jan-Jun;296:100256. PMC7948798, F12

Schematic summary.A, WT macrophages ingest IgG-opsonized human red blood cells (IgG-hRBCs) with high efficiency via rapid (2–3 min) phagocytic cup formation, which includes extension of ruffles, especially peripheral ruffles. Phagocytic cup formation after application of IgG–RBCs is abrogated in both Fcer1g−/− macrophages, which lack the Fc receptor γ chain, and NOTAM macrophages, which express a mutant Fc receptor γ chain with a nonsignaling ITAM. Phagocytic cups are also lacking in Syk conditional KO (cKO) macrophages. In contrast, phagocytic cups become elongated and cylindrical in Itgb2−/− (complement receptor 3 [CR3] KO) macrophages presented with IgG–hRBCs. A model of the signal transduction underlying Fcγ receptor (FcγR)–mediated phagocytosis is shown on the right. Note that phagocytic cups can form upon a filopodium and cup closure can pinch off the tips of cells, as shown in the lower panel. B, whereas FcγRI, FcγRIII, and FcγRIV associate with the FcR γ chain, which contains an ITAM, the inhibitory FcγR (FcγRIIb) contains an immunoreceptor tyrosine-based inhibition motif (ITIM) in its cytosolic tail. Phagocytic cup formation was less efficient in NOTAM macrophages (which have surface expression of all four FcγRs, but lack a functional ITAM) than WT macrophages, but largely blocked in Fcer1g−/− (FcR γ chain KO) macrophages, which do not express surface FcγRI, FcγRIII, and FcγRIV. Thus, in Fcer1g−/− macrophages, FcγRIIb has less competition for binding to opsonic IgG, which would promote ITIM signaling, as shown in the model on the right. C, WT macrophages ingest dual IgM– and complement C3b/iC3b–opsonized hRBCs via phagocytic cup formation, extended ruffles, and varying degrees of sinking. Dual IgM– and C3b/iC3b–opsonized hRBCs are not ingested by Itgb2−/− (CR3 KO) macrophages, implying that CR3, rather than CRIg, induces phagocytic cup formation and sinking phagocytosis. Notably, IgM, in contrast to IgG, is not recognized by Fcγ receptors. CR3-mediated phagocytic cup formation, but not sinking phagocytosis, is abrogated in macrophages lacking Syk (Syk conditional KO [cKO] macrophages) or the immunoreceptor tyrosine-based activation motif (ITAM) adaptors FcR γ chain and DAP12 (Fcer1g/Tyrobp double KO [dKO] macrophages). The endocytic pathway during sinking phagocytosis is restricted in diameter and hRBCs, which are highly deformable, are squeezed into the cell interior, producing a characteristic intermediary hourglass morphology. A model of the signal transduction underlying CR3-mediated phagocytosis is shown on the right. IgG, immunoglobulin G; IgM, immunoglobulin M; ITAM, immunoreceptor tyrosine-based activation motif; NOTAM, No ITAM.
